# Glycogenin
KEGG compound C01702

[Reactions]
UDP-glucose + Glycogenin <=> UDP + alpha-D-Glucosylglycogenin (R03681, EC 2.4.1.186)
